# Transferred to 4.2.1.179
EC 3.2.1.134
Class: Hydrolases > Glycosylases > Glycosidases, i.e. enzymes that hydrolyse O- and S-glycosyl compounds

[Comment]
Transferred entry: difructose-dianhydride-I hydrolase. Now EC 4.2.1.179, difructose-dianhydride-I hydro-lyase

[History]
EC 3.2.1.134 created 1992, deleted 2021
